Pathway figure: Schematic depiction of the current model for [FeFe]-hydrogenase (HydA) maturation by the maturases HydG, HydE, and HydF
Paper: In vitro maturation of fully active [FeFe]-hydrogenase in a defined system including the iron carrier NfuA. Alexander Marlott, et al. Proc Natl Acad Sci U S A. 2025 Sep 22;122(39). PMC12501116, F1

Caption: Schematic depiction of the current model for [FeFe]-hydrogenase (HydA) maturation by the maturases HydG, HydE, and HydF. (A). HydG catalyzes a radical decomposition of tyrosine to form CO and CN–, which bind to the cysteine-coordinated dangler iron attached to its auxiliary cluster. A second tyrosine turnover leads to formation and release of the [FeII(cys)(CN)(CO)2]– synthon product. The synthon is a substrate for HydE, which is proposed to convert it to the di-iron(I) [2Fe]E complex. HydF binds [2Fe]E and interacts with components of the glycine cleavage system (GCS, B) specifically the aminomethyl-lipoyl-H-protein (Hmet) generated by aminomethyltransferase (T-protein) and serine hydroxymethyltransferase (SHMT), to synthesize the DTMA ligand and form [2Fe]F. Amino acid ammonia-lyases such as AspA (aspartate ammonia lyase) and SdaA (serine ammonia lyase) provide ammonium for DTMA biosynthesis. (C) The overall maturation pathway shows how iron and individual atoms of tyrosine, cysteine, serine, and ammonia are incorporated into [2Fe]F and ultimately the H-cluster. The overall process converts the apo-HydA containing only the [4Fe-4S]H cluster to the holo-[FeFe]-hydrogenase containing the H-cluster
